4,4'-Diisothiocyanostilbene-2,2'-Disulfonic Acid
Caenorhabditis elegans, Comparative Toxicogenomics Database, MeSH D017878

4,4'-Diisothiocyanostilbene-2,2'-Disulfonic Acid results in decreased activity of protein:
- folt-1 (PMID 17475669)

Interactions in context:
- 4,4'-Diisothiocyanostilbene-2,2'-Disulfonic Acid inhibits the reaction [FOLT-1 protein results in increased uptake of Folic Acid] (PMID 17475669)
